Organism: Bacteroides thetaiotaomicron (strain ATCC 29148 / DSM 2079 / JCM 5827 / CCUG 10774 / NCTC 10582 / VPI-5482 / E50)

Sub-pathway: L-valine from pyruvate
Step 3 of 4: Dihydroxy-acid dehydratase, gene ilvD (BT_2078), UniProt Q8A608, EC 4.2.1.9
  (2R)-2,3-dihydroxy-3-methylbutanoate => 3-methyl-2-oxobutanoate + H2O [RHEA:24809]
  (2R,3R)-2,3-dihydroxy-3-methylpentanoate => (S)-3-methyl-2-oxopentanoate + H2O [RHEA:27694]
  Cofactors: [2Fe-2S] cluster, Mg(2+)
  Evidence for the pathway: by sequence model

Pathway: L-valine biosynthesis (amino-acid biosynthesis) in Bacteroides thetaiotaomicron (strain ATCC 29148 / DSM 2079 / JCM 5827 / CCUG 10774 / NCTC 10582 / VPI-5482 / E50).
